Relations of Homo sapiens STK39 in HumanCyc, through Pathway Commons
Pathway Commons derived these pairs by rule from the database's reactions. Any PMIDs belong to those reactions, and may not test the pair.

STK39 catalyses a step that follows the step catalysed by OGA [PMID 11788610].